One subsystem of iAM_Pc455, a genome-scale metabolic model of Plasmodium cynomolgi strain B: 4 reactions and 6 genes.
The model file names no subsystems; reactions are grouped by the subsystem or pathway that their identifiers have in BiGG, VMH, KEGG or MetaCyc, so a group may be only a fragment of its pathway.

1. Inorganic diphosphatase, EC 3.6.1.1
   H2O + Diphosphate → H+ + 2 Phosphate  (cytosol)
   Genes: PCYB_083340 or (PCYB_125830 or PCYB_146090) or (PCYB_125830 or PCYB_146090)

2. Inorganic triphosphatase, EC 3.6.1.25
   H2O + Inorganic triphosphate → H+ + Phosphate + Diphosphate  (cytosol)
   Genes: PCYB_135430

3. Phosphoenolpyruvate carboxylase, EC 4.1.1.31
   CO2 + H2O + Phosphoenolpyruvate → H+ + Oxaloacetate + Phosphate  (cytosol)
   Genes: PCYB_133190

4. Phosphoenolpyruvate carboxykinase, EC 4.1.1.49
   ATP + Oxaloacetate → ADP + CO2 + Phosphoenolpyruvate  (cytosol)
   Genes: PCYB_122090

Subsystem: Anaplerotic Reactions